MNXR151929: 4-methylthiobutanaldoxime,[reduced NADPH---hemoprotein reductase]:oxygen oxidoreductase (adding cysteine)

Reaction: S-(4-Methylthiobutylthiohydroximoyl)-L-cysteine (MNXM5923) + [Oxidized NADPH---hemoprotein reductase] (MNXM729103) + 2 H2O (WATER) = 4-Methylthiobutanaldoxime (MNXM722851) + [Reduced NADPH---hemoprotein reductase] (MNXM728239) + O2 (MNXM735438) + L-cysteine (MNXM738068)
Not balanced or not checked.
EC numbers: 1.14.14.43 ((methylsulfanyl)alkanaldoxime N-monooxygenase)

The same reaction in each source database:
- KEGG R08666 (4-methylthiobutanaldoxime,[reduced NADPH---hemoprotein reductase]:oxygen oxidoreductase (adding cysteine)): 4-Methylthiobutanaldoxime + L-Cysteine + [Reduced NADPH---hemoprotein reductase] + Oxygen <=> S-(4-Methylthiobutylthiohydroximoyl)-L-cysteine + [Oxidized NADPH---hemoprotein reductase] + 2 H2O
